Trehalose Degradation I (low osmolarity) (PW002097)

Organism: Escherichia coli K-12 MG1655
Source: ECMDB

Proteins
Glucokinase (glk, b2388, P0A6V8); Glucose-specific phosphotransferase enzyme IIA component (crr, b2417, P69783); PTS system trehalose-specific EIIBC component (treB, b4240, P36672); Phosphocarrier protein HPr (ptsH, b2415, P0AA04); Trehalose-6-phosphate hydrolase (treC, b4239, P28904)

Metabolites
ADP; Adenosine triphosphate; Glucose 6-phosphate; Hydrogen ion; Water; alpha,alpha-Trehalose 6-phosphate; α,α-trehalose